L-arginine biosynthesis in Listeria monocytogenes serotype 4b (strain CLIP80459)

Class: Amino-acid biosynthesis

Regulator: Arginine repressor, gene argR (Lm4b_01376), UniProt C1L2S3
  Location: Cytoplasm
  Function: Regulates arginine biosynthesis genes.

Sub-pathway: N(2)-acetyl-L-ornithine from L-glutamate
Step 2 of 4: Acetylglutamate kinase, gene argB (Lm4b_01600), UniProt C1KVN6, EC 2.7.2.8
  N-acetyl-L-glutamate + ATP = N-acetyl-L-glutamyl 5-phosphate + ADP [RHEA:14629]
  Location: Cytoplasm
  Evidence for the pathway: by sequence model
Step 3 of 4: N-acetyl-gamma-glutamyl-phosphate reductase, gene argC (Lm4b_01602), UniProt C1KVN8, EC 1.2.1.38
  N-acetyl-L-glutamate 5-semialdehyde + phosphate + NADP(+) = N-acetyl-L-glutamyl 5-phosphate + NADPH + H(+) [RHEA:21588]
  Location: Cytoplasm
  Evidence for the pathway: by sequence model

Sub-pathway: carbamoyl phosphate from bicarbonate
Step 1 of 1: Carbamoyl phosphate synthase large chain, gene carB (Lm4b_01851), UniProt C1KWD4, EC 6.3.4.16, 6.3.5.5
  hydrogencarbonate + L-glutamine + 2 ATP + H2O = carbamoyl phosphate + L-glutamate + 2 ADP + phosphate + 2 H(+) [RHEA:18633]
  hydrogencarbonate + NH4(+) + 2 ATP = carbamoyl phosphate + 2 ADP + phosphate + 2 H(+) [RHEA:18029]
  Cofactors: Mg(2+), Mn(2+)
  Function: Large subunit of the glutamine-dependent carbamoyl phosphate synthetase (CPSase). CPSase catalyzes the formation of carbamoyl phosphate from the ammonia moiety of glutamine, carbonate, and phosphate donated by ATP, constituting the first step of 2 biosynthetic pathways, one leading to arginine and/or urea and the other to pyrimidine nucleotides. The large subunit (synthetase) binds the substrates ammonia (free or transferred from glutamine from the small subunit), hydrogencarbonate and ATP and carries out an ATP-coupled ligase reaction, activating hydrogencarbonate by forming carboxy phosphate which reacts with ammonia to form carbamoyl phosphate.
  Evidence for the pathway: by sequence model

Sub-pathway: L-arginine from L-ornithine and carbamoyl phosphate
Step 2 of 3: Argininosuccinate synthase, gene argG (Lm4b_02111), UniProt C1KX43, EC 6.3.4.5
  L-citrulline + L-aspartate + ATP = 2-(N(omega)-L-arginino)succinate + AMP + diphosphate + H(+) [RHEA:10932]
  Location: Cytoplasm
  Evidence for the pathway: by sequence model
Step 3 of 3: Argininosuccinate lyase, gene argH (Lm4b_02112), UniProt C1KX44, EC 4.3.2.1
  2-(N(omega)-L-arginino)succinate = fumarate + L-arginine [RHEA:24020]
  Location: Cytoplasm
  Evidence for the pathway: by sequence model
